1-[18-hydroxyoeoyl]-2-[18-hydroxy-lioleoyl]-sn-glycerol 3-phosphate (cpd31990) in ModelSEED biochemistry

formula C39H69O10P, charge -2, mass 728.942; SMILES O=C(CCCCCCC/C=C\CCCCCCCCO)OC[C@H](COP(=O)([O-])[O-])OC(=O)CCCCCCC/C=C\C/C=C\CCCCCO; InChIKey ZXBGEIHFXPHRJY-NKFDZXFUSA-L

MetaCyc CPD-17373

Formed in:
- 18-hydroxylinoleoyl-CoA + 1-(18-hydroxyoleoyl)-2-lyso-phosphatidate <=> CoA + 1-[18-hydroxyoeoyl]-2-[18-hydroxy-lioleoyl]-sn-glycerol 3-phosphate (rxn44264)
Consumed in:
- H2O + 1-[18-hydroxyoeoyl]-2-[18-hydroxy-lioleoyl]-sn-glycerol 3-phosphate => Phosphate + 1-[18-hydroxyoeoyl]-2-[18-hydroxy-linoleoyl]-sn-glycerol (rxn43836)